Organism: Homo sapiens

Subunits
B-cell lymphoma 3 protein (BCL3, UniProt P20749). Contributes to the regulation of transcriptional activation of NF-kappa-B target genes. In the cytoplasm, inhibits the nuclear translocation of the NF-kappa-B p50 subunit. In the nucleus, acts as transcriptional activator that promotes transcription of NF-kappa-B target genes. Contributes to the regulation of cell proliferation (By similarity).
Estrogen receptor (ESR1, UniProt P03372). Nuclear hormone receptor. The steroid hormones and their receptors are involved in the regulation of eukaryotic gene expression and affect cellular proliferation and differentiation in target tissues. Can activate the transcriptional activity of TFF1
Nuclear receptor coactivator 3 (NCOA3, UniProt Q9Y6Q9), EC 2.3.1.48. Nuclear receptor coactivator that directly binds nuclear receptors and stimulates the transcriptional activities in a hormone-dependent fashion. Plays a central role in creating a multisubunit coactivator complex, which probably acts via remodeling of chromatin. Involved in the coactivation of different nuclear receptors, such as for steroids (GR and ER), retinoids (RARs and RXRs), thyroid hormone (TRs), vitamin D3 (VDR) and prostanoids (PPARs). Displays histone acetyltransferase activity. Also involved in the coactivation of the NF-kappa-B pathway via its interaction with the NFKB1 subunit. Interacts with PSMB9.
Transcription factor p65 (RELA, UniProt Q04206). NF-kappa-B is a pleiotropic transcription factor present in almost all cell types and is the endpoint of a series of signal transduction events that are initiated by a vast array of stimuli related to many biological processes such as inflammation, immunity, differentiation, cell growth, tumorigenesis and apoptosis. NF-kappa-B is a homo- or heterodimeric complex formed by the Rel-like domain-containing proteins RELA/p65, RELB, NFKB1/p105, NFKB1/p50, REL and NFKB2/p52 and the heterodimeric p65-p50 complex appears to be most abundant one. The dimers bind at kappa-B sites in the DNA of their target genes and the individual dimers have distinct preferences for different kappa-B sites that they can bind with distinguishable affinity and specificity. Different dimer combinations act as transcriptional activators or repressors, respectively. NF-kappa-B is controlled by various mechanisms of post-translational modification and subcellular compartmentalization as well as by interactions with other cofactors or corepressors. NF-kappa-B complexes are held in the cytoplasm in an inactive state complexed with members of the NF-kappa-B inhibitor (I-kappa-B) family. In a conventional activation pathway, I-kappa-B is phosphorylated by I-kappa-B kinases (IKKs) in response to different activators, subsequently degraded thus liberating the active NF-kappa-B complex which translocates to the nucleus. NF-kappa-B heterodimeric p65-p50 and p65-c-Rel complexes are transcriptional activators. The NF-kappa-B p65-p65 complex appears to be involved in invasin-mediated activation of IL-8 expression. The inhibitory effect of I-kappa-B upon NF-kappa-B the cytoplasm is exerted primarily through the interaction with p65. p65 shows a weak DNA-binding site which could contribute directly to DNA binding in the NF-kappa-B complex. Associates with chromatin at the NF-kappa-B promoter region via association with DDX1. Essential for cytokine gene expression in T-cells (PubMed:15790681).

Enzyme or complex: ESR1-RELA-BCL3-NCOA3 complex